A KEGG ortholog group

Reactions catalysed
  6-Hydroxypseudooxynicotine + Acceptor + H2O <=> 2,6-Dihydroxypseudooxynicotine + Reduced acceptor (R07514)

Pathways
  Nicotinate and nicotinamide metabolism (map00760)
  Metabolic pathways (map01100)
  Microbial metabolism in diverse environments (map01120)

Modules
  Nicotine degradation, pyridine pathway, nicotine => 2,6-dihydroxypyridine/succinate semialdehyde (M00810)

Functional classification
  Enzymes > 1. Oxidoreductases > 1.5  Acting on the CH-NH group of donors > 1.5.99  With unknown physiological acceptors > 1.5.99.14  6-hydroxypseudooxynicotine dehydrogenase

The ortholog described above: 6-hydroxypseudooxynicotine dehydrogenase subunit beta
KEGG ortholog K19186
Symbol: kdhB
EC: 1.5.99.14

Cross-references
  GO: 0034909

References
  Schenk S et al. Gene structures and properties of enzymes of the plasmid-encoded nicotine catabolism of Arthrobacter nicotinovorans. J Mol Biol 284:1323-39 (1998) PMID:9878353
